RHEA:64840: 2-phenylethanol + benzoyl-CoA = phenethyl benzoate + CoA

Left side:
- 2-phenylethanol: CHEBI:49000; formula C8H10O, charge 0; SMILES OCCc1ccccc1
- benzoyl-CoA [benzoyl-CoA(4−)]: CHEBI:57369; formula C28H36N7O17P3S, charge -4; SMILES CC(C)(COP(=O)([O-])OP(=O)([O-])OC[C@H]1O[C@@H](n2cnc3c(N)ncnc32)[C@H](O)[C@@H]1OP(=O)([O-])[O-])[C@@H](O)C(=O)NCCC(=O)NCCSC(=O)c1ccccc1
Right side:
- phenethyl benzoate: CHEBI:156233; formula C15H14O2, charge 0; SMILES O=C(OCCc1ccccc1)c1ccccc1
- CoA [coenzyme A(4−)]: CHEBI:57287; formula C21H32N7O16P3S, charge -4; SMILES CC(C)(COP(=O)([O-])OP(=O)([O-])OC[C@H]1O[C@@H](n2cnc3c(N)ncnc32)[C@H](O)[C@@H]1OP(=O)([O-])[O-])[C@@H](O)C(=O)NCCC(=O)NCCS
Reaction SMILES (left to right): OCCC1=CC=CC=C1.CC(C)(COP(=O)([O-])OP(=O)([O-])OC[C@H]1O[C@@H](N2C=NC3=C2N=CN=C3N)[C@H](O)[C@@H]1OP(=O)([O-])[O-])[C@@H](O)C(=O)NCCC(=O)NCCSC(=O)C1=CC=CC=C1>>O=C(OCCC1=CC=CC=C1)C1=CC=CC=C1.CC(C)(COP(=O)([O-])OP(=O)([O-])OC[C@H]1O[C@@H](N2C=NC3=C2N=CN=C3N)[C@H](O)[C@@H]1OP(=O)([O-])[O-])[C@@H](O)C(=O)NCCC(=O)NCCS
Status: approved, chemically balanced.

Enzymes curated in Swiss-Prot (1 proteins, 1 organisms):
- Petunia hybrida (Petunia): BEBT1, Benzyl alcohol O-benzoyltransferase (Q6E593; physiological direction left-to-right; experimental; PMID:15286288)

Literature: PMID:15286288
